One subsystem of Richards2016 - Genome-scale metabolic reconstruction of Methanococcus maripaludis (iMR539) (BioModels BIOMD0000001099), a genome-scale metabolic model of Methanococcus maripaludis: 1 reaction and 1 gene.

- ALCTT <-> 2-Oxo-3-hydroxyisovalerate in the cytosol. 2-Acetolactate methylmutase (EC 5.4.99.3, 1.1.1.86), encoded by MMP0654.

Subsystem: Valine, Leucine, and Isoleucine Biosynthesis